MNXR139881: reaction in the MetaNetX namespace

Reaction: Valienol 7-phosphate = valienone 7-phosphate
Not balanced or not checked.

The same reaction in each source database:
- KEGG R11498: Valienone 7-phosphate <=> Valienol 7-phosphate
